One subsystem of Pseudomonas aeruginosa UCBPP-PA14 (BioModels MODEL2106110001), a genome-scale metabolic model of Pseudomonas aeruginosa UCBPP-PA14: 10 reactions and 16 genes.

1. MMSAD3, EC 1.2.1.18, 1.2.1.27
   NAD + CoA + 3-Oxopropanoate <=> NADH + CO2 + Acetyl-CoA  (cytosol)
   Genes: mmsA [PA14_01600] or PA14_54620 or mmsA [PA14_18120]
   Note: *JAB 06/25/14 - reaction occurs according to Metacyc/Hayaishi61, but GPR is probably incorrect geq mmsA GPR at the moment (similar function)

2. Acetyl-CoA carboxylase, EC 6.4.1.2
   ATP + Acetyl-CoA + H2CO3 <=> ADP + Phosphate + H+ + Malonyl-CoA  (cytosol)
   Genes: accA [PA14_17270] and accB [PA14_64100] and accC [PA14_64110] and accD [PA14_23860]

3. MMSAD1, EC 1.2.1.27
   NAD + CoA + 3-Oxo-2-methylpropanoate <=> NADH + CO2 + Propionyl-CoA  (cytosol)
   Genes: mmsA [PA14_18120] or mmsA [PA14_01600] or PA14_54620
   Evidence: PMID 1339433
   Note: *JAB 06/25/14 - correct cofactor usage according to MetaCyc citations

4. Propinol adenylate:CoA ligase (AMP-forming), EC 6.2.1.1, 6.2.1.17
   CoA + Propionyladenylate <=> AMP + Propionyl-CoA  (cytosol)
   Genes: acsB [PA14_62630] or acsA [PA14_52800] or acsL [PA14_18150] or PA14_31500

5. Phosphate acetyltransferase, EC 2.3.1.8
   Phosphate + Propionyl-CoA <=> CoA + Propionyl phosphate  (cytosol)
   Genes: pta [PA14_53480]
   Note: LJD 2/3/20 - opened reaction bounds

6. Propionate kinase, EC 2.7.2.1, 2.7.2.15
   ATP + H+ + Propionate <=> ADP + Propionyl phosphate  (cytosol)
   Genes: ackA [PA14_53470]
   Note: LJD 2/3/20 - opened reaction bounds. No KEGG PA14 evidence for 2.7.2.15 but is evidence for 2.7.2.1

7. Propanoate:CoA ligase (AMP-forming), EC 6.2.1.1, 6.2.1.17
   ATP + Propionate => PPi + Propionyladenylate  (cytosol)
   Genes: acsB [PA14_62630] or acsA [PA14_52800] or acsL [PA14_18150] or PA14_31500

8. Succinyl-CoA synthetase (ADP-forming), EC 6.2.1.4, 6.2.1.5
   ATP + CoA + Succinate <=> ADP + Phosphate + Succinyl-CoA  (cytosol)
   Genes: sucC [PA14_43950] and sucD [PA14_43940]

9. APATr, EC 2.6.1.18
   L-Alanine + 3-Oxopropanoate <=> Pyruvate + beta-Alanine  (cytosol)
   Genes: aptA [PA14_01620]

10. 1-aminocyclopropane-1-carboxylate deaminase, EC 3.5.99.7, 4.1.99.4-
   H2O + 1-Aminocyclopropane-1-carboxylate => NH3 + 2-Oxobutyrate  (cytosol)
   Genes: PA14_24190
   Note: *Jab 12/08/14 - unique gene in PA14

Subsystem: Propanoate metabolism